IDL1
Organism: Arabidopsis thaliana
Protein name: Protein IDA-LIKE 1

Receptors in cell-cell communication lists:
1. HAE: listed by PlantPhoneDB; from STRING; from literature
2. HSL2 (LRR receptor-like serine/threonine-protein kinase HSL2): listed by PlantPhoneDB; from STRING; from literature